Organism: Klebsiella variicola (strain 342) (Klebsiella pneumoniae)

Member: Cysteine desulfurase IscS, gene iscS (KPK_1257), UniProt B5XNJ7, EC 2.8.1.7
  (sulfur carrier)-H + L-cysteine = (sulfur carrier)-SH + L-alanine [RHEA:43892]
  Cofactors: pyridoxal 5'-phosphate
  Location: Cytoplasm
  Function: Master enzyme that delivers sulfur to a number of partners involved in Fe-S cluster assembly, tRNA modification or cofactor biosynthesis. Catalyzes the removal of elemental sulfur atoms from cysteine to produce alanine. Functions as a sulfur delivery protein for Fe-S cluster synthesis onto IscU, an Fe-S scaffold assembly protein, as well as other S acceptor proteins.
  Evidence for the pathway: by sequence model
Member: Cysteine desulfuration protein SufE, gene sufE (KPK_2185), UniProt B5XQH3
  Location: Cytoplasm
  Function: Participates in cysteine desulfuration mediated by SufS. Cysteine desulfuration mobilizes sulfur from L-cysteine to yield L-alanine and constitutes an essential step in sulfur metabolism for biosynthesis of a variety of sulfur-containing biomolecules. Functions as a sulfur acceptor for SufS, by mediating the direct transfer of the sulfur atom from the S-sulfanylcysteine of SufS, an intermediate product of cysteine desulfuration process.
  Evidence for the pathway: by sequence model
Member: Cysteine desulfurase, gene sufS (KPK_2184), UniProt B5XQH2, EC 2.8.1.7, 4.4.1.16
  (sulfur carrier)-H + L-cysteine = (sulfur carrier)-SH + L-alanine [RHEA:43892]
  L-selenocysteine + AH2 = hydrogenselenide + L-alanine + A + H(+) [RHEA:11632]
  Cofactors: pyridoxal 5'-phosphate
  Location: Cytoplasm
  Function: Cysteine desulfurases mobilize the sulfur from L-cysteine to yield L-alanine, an essential step in sulfur metabolism for biosynthesis of a variety of sulfur-containing biomolecules. Component of the suf operon, which is activated and required under specific conditions such as oxidative stress and iron limitation. Acts as a potent selenocysteine lyase in vitro, that mobilizes selenium from L-selenocysteine. Selenocysteine lyase activity is however unsure in vivo.
  Evidence for the pathway: by sequence model

Pathway: iron-sulfur cluster biosynthesis (cofactor biosynthesis) in Klebsiella variicola (strain 342) (Klebsiella pneumoniae).
